Organism: Homo sapiens

Ligands in cell-cell communication lists:
- BMP3 (Bone morphogenetic protein 3): listed by OmniPath ligrecextra; inhibition
- BMPR1A (Bone morphogenetic protein receptor type-1A): listed by HPMR (via LIANA); most lists have ligand and receptor the other way round
- BMPR1B (Bone morphogenetic protein receptor type-1B): listed by HPMR (via LIANA); most lists have ligand and receptor the other way round
- CHRD (Chordin): listed by OmniPath ligrecextra; inhibition; PMID 15064755
- GREM1 (Gremlin-1): listed by OmniPath ligrecextra; PMID 15064755
- GREM2 (Gremlin-2): listed by OmniPath ligrecextra; inhibition; PMID 15039429
- LEFTY1 (Left-right determination factor 1): listed by OmniPath ligrecextra; inhibition
- LEFTY2 (Left-right determination factor 2): listed by OmniPath ligrecextra; inhibition
- NBL1 (Neuroblastoma suppressor of tumorigenicity 1): listed by OmniPath ligrecextra; inhibition
- NOG (Noggin): listed by OmniPath ligrecextra; inhibition; PMID 10657699, 19804412, 12700180, 15064755, 36642181

Receptor: BMP2
Protein name: Bone morphogenetic protein 2